GOLGA8N (Homo sapiens): relations recorded in Comparative Toxicogenomics Database

GOLGA8N is affected by N(alpha)-methyl-L-tryptophan [PMID 31054353]; bisphenol A [PMID 31715268]; crocidolite asbestos [PMID 25351596]; silicon dioxide [PMID 25351596].